CLN2-CDC28 kinase complex
Organism: Saccharomyces cerevisiae S288C
Complex Portal accession: CPX-342
Also called: CDK1-CG12 complex

Cyclin-dependent protein kinase complex required for the control of the cell cycle at the G1/S (start) transition, controlling the trigger of post-Start processes such as spindle pole body duplication, and the initiation of DNA replication. CKS1 is required for activity of CLN-CDC28 complexes. The protein may also play a role in complex stability and substrate recognition.

Properties: CDKs have a two-lobed structure. The amino-terminal lobe contains beta-sheets, the carboxy-terminal lobe is rich in alpha-helices, and the active site is sandwiched in-between. In the cyclin-free, monomeric form the CDK catalytic cleft is closed by a region known as the T-loop, preventing enzymatic activity. Cyclin binding leads to a conformational change, enabling activation of catalytic activity.

Gene Ontology: regulation of cell cycle G1/S phase transition (GO:1902806); cyclin-dependent protein serine/threonine kinase activity (GO:0004693); cyclin-dependent protein kinase holoenzyme complex (GO:0000307)

Components:
- CDC28 (Cyclin-dependent kinase 1, UniProt P00546)
- CLN2 (G1/S-specific cyclin CLN2, UniProt P20438)
- CKS1 (Cyclin-dependent kinases regulatory subunit, UniProt P20486)

EC: 2.7.11.22
Evidence: physical interaction evidence used in manual assertion (ECO:0000353); intact:EBI-11580050